A biochemical reaction

## Equation
(R)-Limonene + H2O + Acceptor <=> (+)-Perillyl alcohol + Reduced acceptor

## Compounds
H2O (C00001, H2O)
Acceptor (C00028)
Reduced acceptor (C00030)
(R)-Limonene (C06099, C10H16)
(+)-Perillyl alcohol (C22272)

## Substrate-product pairs
(R)-Limonene / (+)-Perillyl alcohol (RC00724)

Name of this reaction: limonene:acceptor oxidoreductase (7-hydroxylating)
KEGG reaction R12592

## Enzymes
limonene dehydrogenase (EC 1.17.99.8)

## Cross-references
RHEA: 62563
